A compound

Properties
  Formula: C18H30O3
  Exact mass: 294.2195
  Mol weight: 294.43

Pathways
  alpha-Linolenic acid metabolism (map00592)

Classification
  Lipids > FA  Fatty acyls > FA02 Octadecanoids > FA0200 Other Octadecanoids

The compound described above: 17-Hydroxylinolenic acid
KEGG compound C16346
Also called: (9Z,12Z,15Z)-17-Hydroxyoctadecatri-9,12,15-enoic acid

Cross-references
  PubChem: 47205654
  NIKKAJI: J1.365.747E
